COL1A1
Type: protein
Organism: Homo sapiens
Identifier: P02452
Protein name: Collagen alpha-1(I) chain

Targets:
1. COL1A1 up-regulates ECM_synthesis (phenotype) (indirect). PMID 21949456
2. COL1A1 up-regulates the activity of A1/b1 integrin (complex) by binding. PMID 12123670
3. COL1A1 up-regulates the activity of A11/b1 integrin (complex) by binding. PMID 12496264
4. COL1A1 up-regulates the activity of A2/b1 integrin (complex) by binding. PMID 35267698
5. COL1A1 up-regulates A2/b1 integrin (complex) by binding. PMID 7688313
6. COL1A1 up-regulates the activity of DDR1 by binding. PMID 17318226
7. COL1A1 up-regulates DDR1 by binding. PMID 9659900
8. COL1A1 up-regulates the activity of DDR2 by binding. PMID 17318226